A modular gradient-sensing network
A modular gradient-sensing network for chemotaxis in Escherichia coli revealed by responses to time-varying stimuli. Thomas S Shimizu, et al. Mol Syst Biol. 2010;6:382-382. PMC2913400, F1

A modular gradient-sensing network. (A) Molecular view of the chemotaxis network. The linear path from input to output begins with the input ligand concentration, [L], being sensed by the membrane-associated receptor–kinase complex, A, to regulate its autophosphorylation-activity, a. A then transfers phosphate to the response regulator, CheY (Y), the phosphorylated form of which (Y-P) interacts with the flagellar motor (M), to control swimming behavior. The feedback loop is closed by the methyltransferase CheR (R) and the methylesterase/deamidase CheB (B), by regulation of the receptor methylation level, m. CheZ (Z), the phosphatase for CheY-P, decreases the signal lifetime, thus accelerating the response of the pathway. (B) Modular view of the network. Focusing on the functional modules, rather than the variables, of the network yields this block diagram, in which the variables are viewed as inputs or outputs (represented along wires) of two discrete signal processing modules (represented as boxes). The input–output relation of the receptor module is described by the function G, which takes [L] and m as inputs to produce an output a, which connects to the downstream linear pathway toward motor output. The adaptation module constitutes the feedback loop of the network, in which the output a is converted through F(a) to dm/dt and integrated over time.
